TMEM63B (Homo sapiens): relations recorded in Comparative Toxicogenomics Database

TMEM63B is affected by Arsenic [PMID 25304211]; FR900359 [PMID 37730182]; acrolein [PMID 32699268]; acrylamide [PMID 32763439]; aflatoxin B1 [PMID 27153756]; alpha-pinene [PMID 32699268]; aristolochic acid A [PMID 33212167]; benzo[a]pyrene [PMID 27901495]; bisphenol A [PMID 31601247]; cadmium atom [PMID 35301059]; cisplatin [PMID 27392435]; doxorubicin [PMID 29803840]; methylarsonous acid [PMID 24625837]; ozone [PMID 32699268]; paracetamol [PMID 22230336, 33387578]; ribonucleotide; valproic acid [PMID 29154799]; volatile organic compound [PMID 32699268].